A drug group

This drug group is Alum.
KEGG drug group DG01150

Members
* D01724  Alum, potassium (USP); Aluminum potassium sulfate hydrate (JP19)  <JP>
* D02842  Alum, ammonium (USP)

Comment
* ATC code: S01XA07
